MNXR185272: reaction in the MetaNetX namespace

Reaction: oleanolate (MNXM20060) + Reduced flavin (MNXM728242) + O2 (MNXM735438) = Flavin (MNXM729101) + cochalate (MNXM745647) + H2O (WATER)
Not balanced or not checked.

The same reaction in each source database:
- ModelSEED rxn43620: O2 + Caryophyllin + Reduced flavin = H2O + H+ + Flavin + 3beta,16beta-dihydroxyolean-12-en-28-oic acid
